Reaction catalysed:
- L-arginyl-[protein] + S-adenosyl-L-methionine = N(omega)-methyl-L-arginyl-[protein] + S-adenosyl-L-homocysteine + H(+)
Rhea reactions: L-arginyl-[protein] + S-adenosyl-L-methionine = N(omega)-methyl-L-arginyl-[protein] + S-adenosyl-L-homocysteine + H(+) (RHEA:48100)

Swiss-Prot proteins (8 in 8 organisms):
- Bos taurus (Bovine): PRMT7 (A6QQV6)
- Cricetulus longicaudatus (Long-tailed dwarf hamster): Prmt7 (Q99MI9)
- Danio rerio (Zebrafish) (Brachydanio rerio): prmt7 (A2AV36)
- Gallus gallus (Chicken): PRMT7 (Q5ZIB9)
- Homo sapiens (Human): PRMT7 (Q9NVM4)
- Mus musculus (Mouse): Prmt7 (Q922X9)
- Rattus norvegicus (Rat): Prmt7 (Q5U4E8)
- Xenopus laevis (African clawed frog): prmt7 (Q6PCI6)

This is EC 2.1.1.321, type III protein arginine methyltransferase.
Class: Transferases (EC 2.-.-.-) > Transferring one-carbon groups (EC 2.1.-.-) > Methyltransferases (EC 2.1.1.-)
Comments:
- Type III protein arginine methyltransferases catalyze the single methylation of one of the terminal nitrogen atoms of the guanidino group in an L-arginine residue within a protein.
- Unlike type I and type II protein arginine methyltransferases, which also catalyze this reaction, type III enzymes do not methylate the substrate any further. cf. EC 2.1.1.319, EC 2.1.1.320 and EC 2.1.1.322.
- Formerly EC 2.1.1.23, EC 2.1.1.124, EC 2.1.1.125 and EC 2.1.1.126.
